Protoporphyrin-IX biosynthesis in Rattus norvegicus (Rat)

Class: Porphyrin-containing compound metabolism

Sub-pathway: 5-aminolevulinate from glycine
Step 1 of 1: 5-aminolevulinate synthase, non-specific, mitochondrial, gene Alas1, UniProt P13195, EC 2.3.1.37
  succinyl-CoA + glycine + H(+) => 5-aminolevulinate + CO2 + CoA [RHEA:12921]
  Cofactors: pyridoxal 5'-phosphate
  Location: Mitochondrion inner membrane; Peripheral membrane protein
Step 1 of 1: 5-aminolevulinate synthase, erythroid-specific, mitochondrial, gene Alas2, UniProt Q63147, EC 2.3.1.37
  succinyl-CoA + glycine + H(+) => 5-aminolevulinate + CO2 + CoA [RHEA:12921] PMID:8407861
  Cofactors: pyridoxal 5'-phosphate
  Location: Mitochondrion inner membrane; Peripheral membrane protein
  Evidence for the pathway: curator inference (PMID:8407861)

Sub-pathway: coproporphyrinogen-III from 5-aminolevulinate
Step 1 of 4: Delta-aminolevulinic acid dehydratase, gene Alad, UniProt P06214, EC 4.2.1.24
  2 5-aminolevulinate = porphobilinogen + 2 H2O + H(+) [RHEA:24064]
  Cofactors: Zn(2+)
  Regulation: Can alternate between a fully active homooctamer and a low-activity homohexamer. A bound magnesium ion may promote the assembly of the fully active homooctamer. The magnesium-binding site is absent in the low-activity homohexamer. Inhibited by compounds that favor the hexameric state. Inhibited by divalent lead ions. The lead ions partially displace the zinc cofactor.
  Location: Cytoplasm, cytosol
  Function: Catalyzes an early step in the biosynthesis of tetrapyrroles. Binds two molecules of 5-aminolevulinate per subunit, each at a distinct site, and catalyzes their condensation to form porphobilinogen.
  Evidence for the pathway: by similarity
Step 2 of 4: Porphobilinogen deaminase, gene Hmbs, UniProt P19356, EC 2.5.1.61
  4 porphobilinogen + H2O => hydroxymethylbilane + 4 NH4(+) [RHEA:13185] PMID:9344466
  Cofactors: dipyrromethane
  Location: Cytoplasm, cytosol
  Function: As part of the heme biosynthetic pathway, catalyzes the sequential polymerization of four molecules of porphobilinogen to form hydroxymethylbilane, also known as preuroporphyrinogen. Catalysis begins with the assembly of the dipyrromethane cofactor by the apoenzyme from two molecules of porphobilinogen or from preuroporphyrinogen. The covalently linked cofactor acts as a primer, around which the tetrapyrrole product is assembled. In the last step of catalysis, the product, preuroporphyrinogen, is released, leaving the cofactor bound to the holodeaminase intact.
  Evidence for the pathway: curator inference (PMID:9344466)
Step 4 of 4: Uroporphyrinogen decarboxylase, gene Urod, UniProt P32362, EC 4.1.1.37
  uroporphyrinogen III + 4 H(+) => coproporphyrinogen III + 4 CO2 [RHEA:19865]
  uroporphyrinogen I + 4 H(+) => coproporphyrinogen I + 4 CO2 [RHEA:31239]
  Location: Cytoplasm, cytosol
  Evidence for the pathway: by similarity

Sub-pathway: protoporphyrinogen-IX from coproporphyrinogen-III (O2 route)
Step 1 of 1: Oxygen-dependent coproporphyrinogen-III oxidase, mitochondrial, gene Cpox, UniProt Q3B7D0, EC 1.3.3.3
  coproporphyrinogen III + O2 + 2 H(+) => protoporphyrinogen IX + 2 CO2 + 2 H2O [RHEA:18257] PMID:666752
  Location: Mitochondrion intermembrane space
  Function: Involved in the heme biosynthesis (PubMed:666752). Catalyzes the aerobic oxidative decarboxylation of propionate groups of rings A and B of coproporphyrinogen-III to yield the vinyl groups in protoporphyrinogen-IX (PubMed:666752).
  Evidence for the pathway: experimental (PMID:666752)
